FPR1
Type: protein
Organism: Homo sapiens
Identifier: P21462
Protein name: N-formyl peptide receptor 1

Targets:
1. FPR1 up-regulates the activity of GNA14 by binding. PMID 31160049
2. FPR1 up-regulates the activity of GNAI1 by binding. PMID 31160049
3. FPR1 up-regulates the activity of GNAI3 by binding. PMID 31160049